RIOK3: innate immunity interactions
Curated in InnateDB. Organism: Homo sapiens.

- CASP10 interacts with RIOK3 (physical association). pull down, epithelial cell, embryonic kidney cell line, PMID 21988832; coimmunoprecipitation, epithelial cell, embryonic kidney cell line, PMID 21988832; affinity chromatography technology, PMID 21988832
- RIOK3 interacts with IRF3 (physical association). coimmunoprecipitation, epithelial cell, embryonic kidney cell line, PMID 24807708
- RIOK3 interacts with TBK1 (physical association). coimmunoprecipitation, epithelial cell, embryonic kidney cell line, PMID 24807708
- RIOK3 interacts with UBC (physical association). pull down, epithelial cell, embryonic kidney cell line, PMID 19285159; affinity chromatography technology, PMID 16196087; affinity chromatography technology, PMID 19285159; affinity chromatography technology, PMID 21890473; affinity chromatography technology, PMID 22505724; affinity chromatography technology, PMID 21906983; affinity chromatography technology, PMID 21139048; affinity chromatography technology, PMID 21963094; affinity chromatography technology, PMID 24816145
- RIOK3 physically interacts with UBC (physical interaction). protein array, PMID 19285159; pull down, PMID 19285159